Pathway figure: Role of MNK1 in viral mRNA translation
Paper: Role of MAPK/MNK1 signaling in virus replication. Ram Kumar, et al. Virus Res. 2018 Jul 15;253:48-61. PMC7114592, F2
Candidate Homo sapiens genes, from OCR of the figure and alias matching: GRB2, HNRNPA1, BPI

Caption: Role of MNK1 in viral mRNA translation. MAPK pathway is activated by binding of the ligands to their cognate receptors (RTKs/GPCRs). With the help of adaptor proteins (SOS/Grb2), activated receptors convert Ras-GDP to Ras-GTP. Further information in the pathway is conveyed by phosphorylation (activation) of a series of enzymes, namely Raf, MEK1/2, and ERK1/2 which leads to activation of MNK1. Alternatively, MNK1 may be acitivated by p38. Besides regulating cell proliferation, cell survival and immune response, activated MNK1 also regulates viral mRNA translation. Activated MNK1 leads to dissociation of 4EBP1-eIF4E complex, which results in release (mediated via mTORC1) and subsequently phosphorylation of eIF4E. Activated eIF4E is required for assembly of eIF4 F to initiate cap-dependent viral mRNA translation. Alternatively, MNK1 may modulate SRPK function by directly inhibiting mTORC2-Akt signaling which is prerequisite for cell survival during viral infection. Activated SRPK phosphorylates SRPs that bind with IRES in the viral genome to initiate cap-independent viral mRNA translation. Activated MNK1 also facilitates pre-mRNA and post-translational processing, mediated via hnRNPA1 and PSF respectively.
